Enzyme: MAPK1 (part 2 of 2)
Organism: Homo sapiens
Modification: phosphorylation
Protein name: Mitogen-activated protein kinase 1

Substrates and sites (the sources may list a subunit or partner of the modifying enzyme):
MCRIP1: Ser21 [PhosphoSite, SIGNOR; PMID 25728771]; Thr30 [PhosphoSite, SIGNOR; PMID 25728771]
MCTS1: Thr81 [PhosphoSite, dbPTM; PMID 17016429]; Thr82 [PhosphoSite]
MED1: Thr1032 [HPRD, PhosphoNetworks, PhosphoSite, SIGNOR; PMID 16314496]; Thr1457 [BEL-Large-Corpus, KEA, PhosphoNetworks, PhosphoSite, SIGNOR, phosphoELM; PMID 12356758, 16314496, 15212693]
MED14: Ser986 [PhosphoSite]
MEF2A: Ser453 [dbPTM; PMID 9858528]
MEF2C: Ser397 [HPRD, phosphoELM]
METTL3: Ser43 [PhosphoSite, SIGNOR; PMID 33217317]; Ser50 [PhosphoSite, SIGNOR; PMID 33217317]; Ser525 [PhosphoSite, SIGNOR; PMID 33217317]
MITF: Ser73 [PhosphoSite]; Ser180 [HPRD, PhosphoSite, REACH, SIGNOR, Sparser, dbPTM; PMID 10673502, 12819038, 20701798, 21887372, 27428965, 29121864]
MKNK1: Thr250 [KEA; PMID 10022874]; Thr255 [HPRD, KEA, PhosphoSite; PMID 10022874]
MKNK2: Thr244 [KEA; PMID 9155017]; Thr249 [KEA; PMID 9155017]; Thr379 [KEA; PMID 9155017]
MRTFA: Ser454 [HPRD, PhosphoSite, SIGNOR, phosphoELM; PMID 18694962, 22139079]
MTMR2: Ser58 [PhosphoSite]
MYB: Ser532 [HPRD, KEA, SIGNOR; PMID 19651622, 8960373]; Ser653 [HPRD, PhosphoSite, phosphoELM]
MYC: Thr58 [PhosphoNetworks, PhosphoSite]; Ser62 [BEL-Large-Corpus, KEA, PhosphoNetworks, PhosphoSite, REACH, RLIMS-P, SIGNOR, Sparser, phosphoELM; PMID 1651323, 17081983, 17570479, 15212693, 17251036, 27167001, 31679823, 7957875, 8386367]
MYCN: Ser62 [KEA, PhosphoSite; PMID 17570479]
MYLK: Ser16 [phosphoELM]; Ser1779 [HPRD, PhosphoSite, phosphoELM]
MYO9B: Thr1346 [SIGNOR; PMID 22028470]
NANOG: Ser52 [PhosphoSite, REACH, RLIMS-P, Sparser; PMID 24678451, 26013997]; Ser65 [PhosphoSite]
NCAM1: Thr803 [PhosphoSite]
NCF1: Ser345 [KEA, PhosphoSite, SIGNOR, phosphoELM; PMID 17570479, 16778989]
NCF2: Thr233 [HPRD, PhosphoSite]
NCOA1: Ser395 [BEL-Large-Corpus, HPRD, KEA, PhosphoNetworks, PhosphoSite, SIGNOR, phosphoELM; PMID 10660621, 20068231]; Thr1179 [BEL-Large-Corpus, HPRD, KEA, PhosphoNetworks, PhosphoSite, SIGNOR, phosphoELM; PMID 10660621, 12163482, 11073973]; Ser1185 [BEL-Large-Corpus, HPRD, KEA, PhosphoNetworks, PhosphoSite, SIGNOR, phosphoELM; PMID 10660621, 12163482, 11073973]
NCOA2: Ser736 [HPRD, PhosphoSite, phosphoELM]
NCOA6: Ser884 [PhosphoSite, SIGNOR, dbPTM; PMID 11773444]
NDE1: Thr215 [HPRD, KEA, PhosphoSite, SIGNOR, phosphoELM; PMID 12556484, 18669648, 20068231]; Ser239 [HPRD, KEA, PhosphoSite, SIGNOR, phosphoELM; PMID 12556484, 18669648, 20068231]
NDEL1: Thr219 [HPRD, KEA, PhosphoSite, REACH, RLIMS-P, SIGNOR, Sparser, dbPTM, phosphoELM; PMID 17570479, 18347064, 24785679, 12556484, 18669648]; Thr245 [HPRD, KEA, PhosphoSite, REACH, SIGNOR, dbPTM, phosphoELM; PMID 17570479, 24785679, 12556484, 18669648]
NEFH: Ser518 [HPRD, KEA, PhosphoSite, SIGNOR; PMID 18510355, 9592082]; Ser526 [HPRD, KEA, PhosphoSite, SIGNOR; PMID 9592082]; Ser532 [HPRD, KEA, PhosphoSite, SIGNOR; PMID 9592082]
NEFL: Thr21 [PhosphoSite]
NEUROD1: Ser162 [KEA; PMID 12810726]; Ser259 [KEA; PMID 12810726]; Ser266 [KEA; PMID 12810726]; Ser274 [KEA; PMID 12810726]
NFATC4: Ser676 [KEA, PhosphoSite, SIGNOR, phosphoELM; PMID 15657420]; Ser739 [PhosphoSite, phosphoELM]
NID1: Ser333 [SIGNOR; PMID 22028470]
NOX5: Ser498 [PhosphoSite]; Ser544 [PhosphoSite, SIGNOR; PMID 21297032]
NOXA1: Ser282 [PhosphoSite, SIGNOR, Sparser, phosphoELM; PMID 20110267, 20230789]
NR2C2: Ser19 [dbPTM; PMID 19690332]; Ser68 [dbPTM; PMID 18691976, 19007248]
NR3C1: Ser226 [HPRD, KEA, PhosphoSite, SIGNOR, phosphoELM; PMID 12351702, 18669648, 9199329]
NR3C2: Ser196 [PhosphoSite, SIGNOR; PMID 22798426]; Ser227 [PhosphoSite, SIGNOR; PMID 22798426]; Ser238 [PhosphoSite, SIGNOR; PMID 22798426]; Ser263 [PhosphoSite, SIGNOR; PMID 22798426]; Ser287 [PhosphoSite, SIGNOR; PMID 22798426]; Ser361 [PhosphoSite, SIGNOR; PMID 22798426]
NR4A1: Thr143 [HPRD, KEA, SIGNOR; PMID 11883936]; Thr156 [HPRD, PhosphoSite]; Ser431 [PhosphoSite]; Ser444 [PhosphoSite]
NR4A2: Ser126 [KEA, PhosphoSite, SIGNOR, phosphoELM; PMID 17681692]; Thr129 [PhosphoSite]; Thr132 [KEA, PhosphoSite, RLIMS-P, SIGNOR, phosphoELM; PMID 17681692]; Thr185 [PhosphoSite]
NR5A1: Ser203 [HPRD, KEA, PhosphoSite, REACH, SIGNOR, Sparser, phosphoELM; PMID 10230405, 14594453, 26005698]
NUP153: Ser257 [HPRD, PhosphoSite, phosphoELM]; Ser320 [HPRD, PhosphoSite]; Ser334 [HPRD, PhosphoSite, phosphoELM]; Ser338 [HPRD, PhosphoSite, phosphoELM]; Thr369 [HPRD, PhosphoSite, phosphoELM]; Thr388 [HPRD, PhosphoSite, SIGNOR, phosphoELM; PMID 19767751]; Thr413 [PhosphoSite]; Ser516 [HPRD, PhosphoSite, phosphoELM]; Ser522 [HPRD, PhosphoSite, phosphoELM]; Ser529 [HPRD, PhosphoSite, SIGNOR, phosphoELM; PMID 19767751]
NUP214: Ser1710 [PhosphoSite]; Ser1809 [PhosphoSite]
NUP50: Ser221 [HPRD, PhosphoSite, SIGNOR, phosphoELM; PMID 19767751]; Ser315 [PhosphoSite, SIGNOR; PMID 19767751]
PAK1: Thr212 [BEL-Large-Corpus, HPRD, KEA, PhosphoNetworks, PhosphoSite, REACH, RLIMS-P, SIGNOR, Sparser, phosphoELM; PMID 11604394, 15542607, 16964243, 15212693, 19413330, 19604315, 19664994, 19664995, 20058876]
PARP1: Ser372 [HPRD, PhosphoSite, REACH, RLIMS-P, SIGNOR, Sparser, phosphoELM; PMID 16627622, 26637332]; Thr373 [PhosphoSite, REACH, RLIMS-P, SIGNOR, Sparser; PMID 16627622, 26637332]
PARVA: Ser4 [PhosphoSite, SIGNOR; PMID 22955285]; Ser8 [PhosphoSite, SIGNOR; PMID 22955285]
PAX5: Ser189 [SIGNOR; PMID 22593617]; Ser283 [SIGNOR; PMID 22593617]
PCBP2: Ser173 [PhosphoSite, SIGNOR; PMID 17475908]; Ser189 [PhosphoSite, SIGNOR; PMID 17475908]; Thr213 [PhosphoSite, SIGNOR; PMID 17475908]; Ser272 [PhosphoSite, SIGNOR; PMID 17475908]
PCYT1A: Ser315 [SIGNOR; PMID 15788406]
PDE4B: Ser487 [PhosphoSite, SIGNOR; PMID 11030732]; Ser659 [PhosphoSite, SIGNOR; PMID 11030732]
PDE4C: Ser535 [PhosphoSite]; Ser641 [PhosphoSite, SIGNOR; PMID 11030732]
PDE4D: Ser413 [PhosphoSite]; Ser490 [PhosphoSite]; Ser579 [PhosphoSite, SIGNOR; PMID 10828059]; Ser715 [PhosphoSite, SIGNOR; PMID 10022832, 10828059, 16973330]
PDX1: Ser61 [PhosphoSite]; Ser66 [PhosphoSite]
PDXDC1: Thr691 [SIGNOR; PMID 22028470]
PFAS: Thr619 [REACH, SIGNOR; PMID 32485148]
PGK1: Ser203 [PhosphoSite, REACH; PMID 26942675]
PGR: Ser294 [BEL-Large-Corpus, KEA, PhosphoNetworks, PhosphoSite, SIGNOR, dbPTM, phosphoELM; PMID 10628747, 10655479, 12529413, 15212693, 15798179, 17173941, 17717077, 18202149, 8702648]; Ser345 [PhosphoNetworks, dbPTM; PMID 11110801, 18202149, 8702648]
PITPNM1: Thr794 [KEA, PhosphoNetworks, PhosphoSite, SIGNOR, phosphoELM; PMID 15125835]; Thr1223 [KEA, PhosphoNetworks, PhosphoSite, SIGNOR, phosphoELM; PMID 15125835]
PKM: Ser37 [PhosphoSite, REACH, RLIMS-P, Sparser; PMID 23178880, 23791887, 23880164, 25064846, 27148264, 27249540, 27308628, 28597070, 31178738, 31924651, 32078667, 34185676]
PLA2G4A: Ser505 [BEL-Large-Corpus, HPRD, KEA, PhosphoNetworks, PhosphoSite, Reactome, SIGNOR, dbPTM, phosphoELM; PMID 10978317, 17081983, 17570479, 8381049, 8636128, 9468497, 15212693]
PLCB1: Ser982 [HPRD, PhosphoSite, SIGNOR, phosphoELM; PMID 11287604]
PML: Thr28 [PhosphoSite, SIGNOR; PMID 15093545]; Ser36 [HPRD, PhosphoSite, SIGNOR, phosphoELM; PMID 15093545]; Ser38 [HPRD, PhosphoSite, SIGNOR, phosphoELM; PMID 15093545]; Ser40 [HPRD, PhosphoSite, SIGNOR, phosphoELM; PMID 15093545]; Ser527 [HPRD, PhosphoSite, SIGNOR, phosphoELM; PMID 15093545]; Ser530 [HPRD, PhosphoSite, SIGNOR, phosphoELM; PMID 15093545]
POLR2A: Ser1619 [BEL-Large-Corpus, KEA, PhosphoNetworks, PhosphoSite, SIGNOR, phosphoELM; PMID 12721286, 14517250, 14662762, 15212693]; Ser1626 [SIGNOR; PMID 14662762]; Ser1647 [SIGNOR; PMID 14662762]; Ser1654 [SIGNOR; PMID 14662762]; Ser1668 [SIGNOR; PMID 14662762]; Ser1675 [SIGNOR; PMID 14662762]; Ser1696 [SIGNOR; PMID 14662762]; Ser1717 [SIGNOR; PMID 14662762]; Ser1724 [SIGNOR; PMID 14662762]; Ser1738 [SIGNOR; PMID 14662762]; Ser1766 [SIGNOR; PMID 14662762]; Ser1787 [SIGNOR; PMID 14662762]; Ser1864 [PhosphoNetworks, SIGNOR; PMID 14662762]; Ser1871 [SIGNOR; PMID 14662762]; Ser1882 [PhosphoNetworks, SIGNOR; PMID 14662762]; Ser1892 [PhosphoNetworks, SIGNOR; PMID 14662762]; Ser1899 [PhosphoNetworks, SIGNOR; PMID 14662762]; Ser1913 [PhosphoNetworks, SIGNOR; PMID 14662762]; Ser1920 [PhosphoNetworks, SIGNOR; PMID 14662762]; Ser1927 [SIGNOR; PMID 14662762]; Ser1934 [PhosphoNetworks, SIGNOR; PMID 14662762]; Ser1944 [SIGNOR; PMID 14662762]; Ser1951 [SIGNOR; PMID 14662762]
POU5F1: Ser111 [PhosphoSite, SIGNOR; PMID 23024368]; Thr118 [PhosphoSite]; Ser355 [PhosphoSite]
PPARA: Ser12 [HPRD, KEA, PhosphoSite, SIGNOR, phosphoELM; PMID 10187842]; Ser21 [HPRD, KEA, PhosphoSite, SIGNOR, phosphoELM; PMID 10187842]
PPARG: Ser84 [HPRD, KEA; PMID 9030579]; Ser112 [HPRD, KEA, PhosphoNetworks, PhosphoSite, SIGNOR, Sparser, phosphoELM; PMID 9030579, 17570479, 11733495, 19243475]
PPP1R9B: Ser15 [HPRD, KEA, REACH, SIGNOR; PMID 15728359, 15980451, 21704645]; Ser205 [KEA, REACH; PMID 15728359, 15980451, 21704645]
PPP2R5C: Ser337 [SIGNOR; PMID 16456541]
PRDX6: Thr177 [HPRD, PhosphoSite, REACH, SIGNOR; PMID 19140803, 30678096]
PTPN12: Ser571 [PhosphoSite]
PTPN5: Thr255 [dbPTM; PMID 21777200]; Ser268 [dbPTM; PMID 21777200]
PTPN7: Thr66 [HPRD, KEA, PhosphoSite, SIGNOR; PMID 10206983, 18088087, 16226275]; Ser93 [HPRD, KEA, PhosphoSite, SIGNOR; PMID 10206983, 10559944, 16226275]; Thr105 [HPRD, KEA; PMID 10206983, 18088087]; Ser132 [KEA; PMID 10206983]; Thr171 [HPRD, PhosphoSite, phosphoELM]; Ser198 [HPRD, PhosphoSite, phosphoELM]
PTPRCAP: Ser163 [PhosphoSite]
PTPRR: Tyr44 [KEA]; Tyr62 [KEA]; Thr116 [KEA; PMID 11493009]; Thr361 [HPRD, KEA, PhosphoSite, RLIMS-P, SIGNOR; PMID 11493009, 9857190]; Tyr370 [KEA; PMID 18083107]
PTTG1: Ser165 [SIGNOR; PMID 10906323]
PXN: Ser83 [HPRD, NCI-PID, PhosphoSite; PMID 11784715, 15494312]; Ser126 [HPRD, PhosphoSite, phosphoELM]; Ser130 [HPRD, PhosphoSite, phosphoELM]
RAF1: Ser29 [HPRD, KEA, NCI-PID, PhosphoSite, Reactome, SIGNOR, phosphoELM; PMID 15664191, 18691976, 14654779, 19541618, 19933846]; Ser43 [Reactome, SIGNOR, dbPTM; PMID 15664191, 10801873, 18691976, 8349614]; Ser289 [HPRD, KEA, NCI-PID, PhosphoSite, SIGNOR, dbPTM, phosphoELM; PMID 15664191, 18691976, 14654779, 16407412, 19541618, 19933846, 19690332, 21917714]; Ser296 [HPRD, KEA, NCI-PID, PhosphoSite, Reactome, SIGNOR, phosphoELM; PMID 15664191, 19651622, 20068231, 14654779, 16407412, 19541618, 19933846]; Ser301 [HPRD, KEA, NCI-PID, PhosphoSite, Reactome, SIGNOR, dbPTM, phosphoELM; PMID 15664191, 18691976, 20068231, 17081983, 14654779, 16407412, 19541618, 19933846, 19690332, 21917714]; Ser642 [HPRD, KEA, NCI-PID, PhosphoSite, Reactome, SIGNOR, dbPTM, phosphoELM; PMID 15664191, 18669648, 18767875, 14654779, 19541618, 19933846]
RAI14: Thr249 [SIGNOR; PMID 22028470]
RAMAC: Ser36 [PhosphoSite]
RASGRP2: Ser394 [REACH, RLIMS-P, SIGNOR, Sparser; PMID 27107697]
RBFOX2: Thr7 [SIGNOR; PMID 22028470]
RBM17: Thr71 [PhosphoSite, REACH, Sparser; PMID 22615491]; Ser222 [PhosphoSite, REACH, RLIMS-P, Sparser; PMID 22615491]
RCAN1: Ser167 [HPRD, PhosphoSite, REACH, SIGNOR, Sparser, phosphoELM; PMID 12063245, 24751678]
RELA: Thr435 [KEA, PhosphoSite, phosphoELM; PMID 15073167]
REST: Ser861 [PhosphoSite]; Ser864 [PhosphoSite]
RGS19: Ser151 [BEL-Large-Corpus, HPRD, KEA, PhosphoNetworks, PhosphoSite, SIGNOR, dbPTM, phosphoELM; PMID 10993892, 15488168]
RORA: Thr128 [PhosphoSite]; Thr216 [PhosphoSite]
RPS3: Thr42 [KEA, PhosphoNetworks, PhosphoSite, SIGNOR, phosphoELM; PMID 15950189]
RPS6KA1: Ser221 [NCI-PID, SIGNOR; PMID 15342917, 8387505, 9430688]; Thr359 [HPRD, KEA, NCI-PID, SIGNOR; PMID 18212344, 18669648, 18691976, 19651622, 20068231, 9430688, 17081983, 14966081, 15342917, 8387505]; Ser363 [HPRD, KEA, NCI-PID, SIGNOR; PMID 12618428, 18669648, 18691976, 19651622, 20068231, 9430688, 17081983, 14966081, 15342917, 8387505]; Thr368 [HPRD, KEA, PhosphoSite, phosphoELM; PMID 18212344, 18669648, 18691976, 19651622, 20068231, 9430688, 17081983]; Ser372 [HPRD, KEA, PhosphoSite, phosphoELM; PMID 12618428, 18669648, 18691976, 19651622, 20068231, 9430688, 17081983]; Ser380 [NCI-PID, SIGNOR; PMID 11335727, 11532940, 15342917, 8387505, 9430688]; Thr573 [KEA, NCI-PID, PhosphoSite, SIGNOR; PMID 9430688, 15342917, 8387505, 9687510]; Ser732 [NCI-PID, SIGNOR; PMID 15342917, 8387505, 9430688]
RPS6KA3: Tyr488 [PhosphoSite]; Tyr529 [PhosphoSite]; Thr577 [KEA; PMID 10980595]
RPS6KA5: Ser360 [BEL-Large-Corpus, KEA, NCI-PID, PhosphoNetworks, PhosphoSite, SIGNOR, dbPTM, phosphoELM; PMID 11994045, 15568999, 11018520, 11940578, 12414794, 9687510]; Ser376 [HPRD, KEA, PhosphoSite, SIGNOR, phosphoELM; PMID 11994045, 19651622, 20068231, 14578350, 15302935, 15568999, 15684425]; Thr581 [HPRD, KEA, NCI-PID, PhosphoNetworks, PhosphoSite, SIGNOR, dbPTM, phosphoELM; PMID 11994045, 14578350, 15568999, 11018520, 11940578, 12414794, 18267068]; Thr700 [KEA, dbPTM; PMID 17117922]
RPS6KB1: Ser434 [HPRD, KEA, PhosphoSite, SIGNOR, phosphoELM; PMID 9271440, 14967450, 19085255, 21035469, 7545671]; Thr444 [HPRD, KEA, PhosphoSite, SIGNOR, phosphoELM; PMID 9722592, 11705993, 15774499]; Ser447 [HPRD, KEA, PhosphoSite, SIGNOR, phosphoELM; PMID 9271440, 14967450, 19085255, 21035469, 7545671]
RPTOR: Ser8 [PhosphoSite, SIGNOR; PMID 21071439]; Ser696 [PhosphoSite, SIGNOR, phosphoELM; PMID 21071439]; Ser863 [HPRD, PhosphoSite, SIGNOR, phosphoELM; PMID 21071439]
RRAS: Ser201 [PhosphoSite]
RRAS2: Ser186 [PhosphoSite]
RSPH3: Thr243 [SIGNOR; PMID 19684019]; Thr286 [SIGNOR; PMID 19684019]
RUNX1: Ser249 [PhosphoSite, SIGNOR; PMID 16046550]; Ser266 [PhosphoSite, SIGNOR; PMID 16046550]; Thr273 [SIGNOR; PMID 16046550]; Ser276 [HPRD, PhosphoSite, SIGNOR; PMID 16046550]; Ser293 [PhosphoSite]; Thr300 [PhosphoSite]; Ser303 [HPRD, PhosphoSite]; Ser462 [PhosphoSite]
RXRA: Thr82 [HPRD, PhosphoSite, SIGNOR, phosphoELM; PMID 17604322]; Ser260 [HPRD, KEA, PhosphoSite, SIGNOR, phosphoELM; PMID 12048211, 10377179, 17604322]
SCNN1B: Thr615 [SIGNOR; PMID 11805112]
SCNN1G: Thr622 [HPRD, KEA, SIGNOR; PMID 11805112]
SH2B1: Ser96 [HPRD, PhosphoNetworks, PhosphoSite, phosphoELM]
SHARPIN: Ser165 [PhosphoSite]
SHC4: Thr159 [PhosphoSite]
SHOC2: Thr507 [PhosphoSite, SIGNOR; PMID 30865892]
SLC6A4: Thr616 [PhosphoSite, phosphoELM]
SLC9A1: Ser693 [HPRD, KEA, PhosphoSite, REACH, phosphoELM; PMID 15253667, 18669648, 20068231, 24745981]; Ser723 [PhosphoSite]; Ser726 [PhosphoSite]; Ser766 [HPRD, KEA, PhosphoSite; PMID 15253667]; Ser770 [HPRD, KEA, PhosphoSite, SIGNOR, phosphoELM; PMID 15253667, 18669648, 17209041]; Ser771 [PhosphoSite]; Thr779 [HPRD, KEA, PhosphoSite; PMID 15253667]; Ser785 [HPRD, KEA, PhosphoSite, phosphoELM; PMID 15253667, 18088087, 18669648, 19415658, 20058876]
SMAD1: Ser187 [KEA, NCI-PID, PhosphoNetworks, PhosphoSite, REACH, SIGNOR, phosphoELM; PMID 9335504, 17289590, 19914161]; Ser195 [HPRD, KEA, NCI-PID, PhosphoNetworks, PhosphoSite, REACH, SIGNOR, phosphoELM; PMID 9335504, 17289590, 19914161, 19914168]; Ser206 [HPRD, KEA, NCI-PID, PhosphoNetworks, PhosphoSite, REACH, SIGNOR, phosphoELM; PMID 9335504, 17289590, 19914161]; Ser214 [HPRD, KEA, NCI-PID, PhosphoNetworks, PhosphoSite, REACH, SIGNOR, phosphoELM; PMID 9335504, 17289590, 19914161, 19914168]
SMAD2: Thr220 [HPRD, KEA, NCI-PID, PhosphoSite, SIGNOR, phosphoELM; PMID 10197981, 11027280, 12193595, 9620846]; Ser245 [HPRD, KEA, NCI-PID, PhosphoSite, SIGNOR, phosphoELM; PMID 10197981, 11027280, 12193595, 9620846]; Ser250 [HPRD, KEA, NCI-PID, PhosphoSite, SIGNOR, phosphoELM; PMID 10197981, 11027280, 12193595, 9620846]; Ser255 [NCI-PID, PhosphoSite, SIGNOR, phosphoELM; PMID 12193595, 9620846]
SMAD3: Thr179 [HPRD, KEA, NCI-PID, PhosphoSite, SIGNOR, phosphoELM; PMID 10197981, 16156666, 15241418, 15520018]; Ser204 [HPRD, KEA, NCI-PID, PhosphoSite, RLIMS-P, SIGNOR, dbPTM, phosphoELM; PMID 10197981, 16156666, 15241418, 15520018, 19914161, 19914168, 19218245]; Ser208 [HPRD, KEA, NCI-PID, PhosphoSite, SIGNOR, dbPTM, phosphoELM; PMID 10197981, 16156666, 14512875, 15241418, 15520018, 19914161, 19218245]; Ser213 [HPRD, KEA, NCI-PID, PhosphoSite, SIGNOR, phosphoELM; PMID 10197981, 14512875, 15241418, 15520018, 19914161, 19914168]
SMAD4: Thr277 [BEL-Large-Corpus, HPRD, KEA, SIGNOR, phosphoELM; PMID 12801888]
SNAI1: Ser82 [PhosphoSite]; Ser104 [PhosphoSite]
SNAI2: Ser87 [PhosphoSite]; Ser104 [PhosphoSite]
SNTA1: Ser193 [HPRD, PhosphoSite, phosphoELM]; Ser201 [HPRD, PhosphoSite, phosphoELM]
SORBS3: Ser188 [PhosphoSite]; Ser530 [HPRD, PhosphoSite, SIGNOR, dbPTM, phosphoELM; PMID 15184391, 15302935, 16964243, 18187866, 18669648, 18691976, 19369195, 19413330, 19690332]
SOS1: Ser1132 [HPRD, KEA, PhosphoSite, Reactome, SIGNOR, phosphoELM; PMID 8816480]; Ser1167 [HPRD, KEA, PhosphoSite, Reactome, SIGNOR, phosphoELM; PMID 8816480]; Ser1178 [HPRD, KEA, PhosphoNetworks, PhosphoSite, Reactome, SIGNOR, phosphoELM; PMID 8816480]; Ser1193 [HPRD, KEA, PhosphoNetworks, PhosphoSite, Reactome, SIGNOR, phosphoELM; PMID 8816480]; Ser1197 [HPRD, KEA, PhosphoSite, SIGNOR, phosphoELM; PMID 8816480]
SP1: Ser59 [HPRD, PhosphoNetworks, PhosphoSite, SIGNOR, phosphoELM; PMID 11904305, 19318349]; Thr453 [BEL-Large-Corpus, HPRD, KEA, PhosphoNetworks, PhosphoSite, SIGNOR, phosphoELM; PMID 11904305, 14593115, 14744793, 15212693]; Thr739 [BEL-Large-Corpus, HPRD, KEA, PhosphoNetworks, PhosphoSite, SIGNOR, dbPTM, phosphoELM; PMID 11904305, 14593115, 14744793, 15212693, 16377629]
SP3: Ser73 [HPRD, PhosphoSite, SIGNOR, phosphoELM; PMID 17685427]
SPHK1: Ser225 [PhosphoSite, SIGNOR; PMID 14532121]; Ser311 [KEA, PhosphoSite; PMID 16522638]
SPHK2: Ser387 [HPRD, PhosphoSite, SIGNOR; PMID 17311928]; Thr614 [PhosphoSite, SIGNOR; PMID 17311928]
SREBF1: Thr81 [PhosphoSite]; Ser93 [PhosphoSite]; Ser117 [BEL-Large-Corpus, HPRD, KEA, PhosphoNetworks, PhosphoSite, SIGNOR, phosphoELM; PMID 10915800, 18669648]; Ser147 [HPRD, KEA, PhosphoSite, phosphoELM; PMID 10915800, 18669648]
SREBF2: Ser432 [KEA, PhosphoNetworks, PhosphoSite, SIGNOR, phosphoELM; PMID 14988395]; Ser455 [KEA, PhosphoNetworks, PhosphoSite, SIGNOR, phosphoELM; PMID 14988395]
STAT3: Ser726 [HPRD, KEA; PMID 10521505, 11350938, 12576423, 12763138, 14551213, 18491316, 18669648, 18691976, 19413330, 20058876, 20068231, 9343414, 9872331, 10446219, 11335711, 15465816]; Ser727 [BEL-Large-Corpus, HPRD, KEA, NCI-PID, PhosphoSite, REACH, phosphoELM; PMID 10446219, 10521505, 11350938, 12576423, 12763138, 14551213, 18491316, 18669648, 18691976, 19413330, 20058876, 20068231, 9343414, 9872331, 11335711, 15465816, 11404481, 33809036]
STAT5A: Ser726 [KEA, PhosphoNetworks; PMID 9804779]; Ser780 [HPRD, KEA, PhosphoNetworks, PhosphoSite, SIGNOR, phosphoELM; PMID 10194762, 12091337]
STIM1: Ser575 [HPRD, PhosphoSite, REACH, SIGNOR, phosphoELM; PMID 22298426]; Ser608 [PhosphoSite]; Ser621 [PhosphoSite]
STK11: Ser428 [SIGNOR, Sparser; PMID 25679014, 25846811]
STMN1: Ser25 [HPRD, PhosphoSite, RLIMS-P, phosphoELM; PMID 26881937]; Ser38 [HPRD, PhosphoSite, SIGNOR, phosphoELM; PMID 20630875]
STMN2: Ser62 [HPRD, PhosphoSite, phosphoELM]; Ser73 [HPRD, PhosphoSite, phosphoELM]
STMN3: Ser68 [PhosphoSite, SIGNOR; PMID 22577147]
TAB1: Ser438 [PhosphoSite]
TAGLN2: Ser145 [PhosphoSite, REACH, SIGNOR, Sparser; PMID 30041673, 33898417]
TCF3: Ser352 [PhosphoSite]; Thr355 [HPRD, KEA, PhosphoSite, SIGNOR, phosphoELM; PMID 14592976]; Ser359 [PhosphoSite]
TERF2: Ser365 [PhosphoSite]
TFAM: Ser177 [PhosphoSite]
TFCP2: Ser291 [SIGNOR; PMID 19237534]; Ser309 [SIGNOR; PMID 19237534]
TFEB: Ser142 [REACH, SIGNOR, Sparser; PMID 21617040, 22713242, 25480292, 26076903, 26727521, 27299292, 27621362, 29782848, 30092616, 30217567, 30894069, 31987928, 32377395, 33053934, 33981707, 34204710, 34905649]
TGS1: Ser298 [HPRD, PhosphoSite, Sparser; PMID 24358311]
TH: Thr8 [KEA; PMID 1973163]; Ser31 [PhosphoSite]; Ser58 [PhosphoSite]; Ser62 [HPRD, KEA, PhosphoSite, REACH, SIGNOR, Sparser; PMID 14570886, 19945993, 23321789, 23970867, 7901013]
THRB: Ser142 [KEA, PhosphoSite, SIGNOR, phosphoELM; PMID 12809513]
TNFRSF1A: Ser273 [KEA; PMID 10702263]; Ser274 [HPRD, KEA, SIGNOR; PMID 11606045]; Thr280 [HPRD, KEA, SIGNOR; PMID 11606045]
TNKS1BP1: Thr131 [SIGNOR; PMID 22028470]; Thr1032 [SIGNOR; PMID 22028470]
TOB1: Ser152 [HPRD, KEA, PhosphoSite, REACH, SIGNOR, Sparser; PMID 12050114, 19270514]; Ser154 [HPRD, KEA, PhosphoSite, REACH, SIGNOR, Sparser; PMID 12050114, 20068231, 19270514]; Ser164 [HPRD, KEA, PhosphoSite, REACH, SIGNOR, Sparser; PMID 12050114, 20068231, 19270514]
TOP2A: Ser1213 [HPRD, KEA, PhosphoNetworks, PhosphoSite, phosphoELM; PMID 12569090, 15302935, 16565220, 16964243, 17081983, 7635160]; Ser1247 [HPRD, KEA, PhosphoSite, phosphoELM; PMID 12569090, 15302935, 16565220, 17081983, 7635160]; Ser1354 [BEL-Large-Corpus, HPRD, KEA, PhosphoNetworks, PhosphoSite, phosphoELM; PMID 12569090, 15302935, 16565220, 17081983, 7635160, 15212693]; Ser1361 [HPRD, KEA, PhosphoNetworks, PhosphoSite, phosphoELM; PMID 12569090, 7635160]; Ser1393 [BEL-Large-Corpus, HPRD, KEA, PhosphoNetworks, PhosphoSite, phosphoELM; PMID 12569090, 16565220, 17081983, 7635160, 15212693]
TP53: Ser15 [HPRD, KEA, PhosphoSite, REACH, phosphoELM; PMID 10446957, 10673501, 11551930, 11709713, 11875057, 12091386, 14965474, 9765199, 20840867]; Thr55 [HPRD, KEA, PhosphoSite, REACH, RLIMS-P, SIGNOR, Sparser, phosphoELM; PMID 11409876, 15116093]
TP53BP2: Ser827 [PhosphoSite, REACH, SIGNOR, Sparser; PMID 24312625]; Ser833 [PhosphoSite]
TPPP: Ser18 [HPRD, PhosphoSite, SIGNOR, dbPTM, phosphoELM; PMID 17693641, 15822905, 18669648]; Ser160 [HPRD, PhosphoSite, SIGNOR, dbPTM, phosphoELM; PMID 17693641, 18669648, 19413330]
TPR: Thr2116 [SIGNOR; PMID 18794356]; Thr2137 [SIGNOR; PMID 18794356]; Ser2155 [SIGNOR; PMID 18794356]; Thr2214 [SIGNOR; PMID 18794356]
TRAP1: Ser511 [PhosphoSite]
TSC2: Ser540 [HPRD, KEA, PhosphoSite, SIGNOR, phosphoELM; PMID 15851026]; Ser664 [BEL-Large-Corpus, HPRD, KEA, NCI-PID, PhosphoNetworks, PhosphoSite, SIGNOR, phosphoELM; PMID 15851026, 18794886]
TTK: Ser821 [HPRD, PhosphoSite, phosphoELM]
TWIST1: Ser68 [PhosphoSite, SIGNOR; PMID 21502402]
TXNIP: Thr349 [PhosphoSite, SIGNOR; PMID 31320475]
UBAP2L: Thr844 [SIGNOR; PMID 22028470]
UBTF: Thr117 [BEL-Large-Corpus, HPRD, KEA, PhosphoNetworks, PhosphoSite, SIGNOR, phosphoELM; PMID 11741541, 17570479]; Thr201 [BEL-Large-Corpus, HPRD, KEA, PhosphoNetworks, PhosphoSite, SIGNOR, phosphoELM; PMID 11741541, 18669648, 19007248, 20068231]
WASF2: Ser296 [PhosphoSite]; Ser308 [HPRD, PhosphoSite]
WTAP: Thr148 [PhosphoSite]; Ser306 [PhosphoSite]; Ser341 [PhosphoSite]
WWC1: Ser542 [PhosphoSite]; Ser548 [PhosphoSite, SIGNOR; PMID 24269383]
XPO5: Thr345 [SIGNOR; PMID 27846390]; Ser416 [SIGNOR; PMID 27846390]; Ser497 [SIGNOR; PMID 27846390]
YTHDF2: Ser39 [PhosphoSite]; Thr381 [PhosphoSite]
ZFP36: Ser228 [HPRD, KEA, SIGNOR; PMID 7768935, 95286626, 16262601]